iCBG21FR (BioModels MODEL2102050001): G cgb01240 (part 2 of 2)
Organism: Corynebacterium glutamicum ATCC 13032
149 reactions and 116 genes.

- ATP + Ammonium + Deamino-NAD+ → AMP + NAD+ + H+ + Diphosphate in the cytosol. NAD synthase (nh3) (EC 6.3.1.5, 6.3.5.1), encoded by lcl_NC_006958_1_prot_WP_011015194_1_2413.
- 5-Phospho-alpha-D-ribose 1-diphosphate + H+ + Nicotinate → Nicotinate D-ribonucleotide + Diphosphate in the cytosol. NAPRTase (rev) (EC 2.4.2.11), encoded by lcl_NC_006958_1_prot_WP_011015184_1_2398.
- Quinolinate + 5-Phospho-alpha-D-ribose 1-diphosphate + 2 H+ → Nicotinate D-ribonucleotide + CO2 + Diphosphate in the cytosol. Nicotinate-nucleotide diphosphorylase (carboxylating) (EC 2.4.2.19), encoded by lcl_NC_006958_1_prot_WP_011014095_1_1035.
- Menaquinone 8 + (S)-Dihydroorotate → Menaquinol 8 + Orotate in the cytosol. Dihydroorotic acid (menaquinone-8), encoded by lcl_NC_006958_1_prot_WP_011014420_1_1478.
- 2,5-Diamino-6-(ribosylamino)-4-(3H)-pyrimidinone 5'-phosphate + H2O + H+ → Ammonium + 5-Amino-6-(5'-phosphoribosylamino)uracil in the cytosol. Diaminohydroxyphosphoribosylaminopryrimidine deaminase (25drapp) (EC 3.5.4.26), encoded by lcl_NC_006958_1_prot_WP_011014471_1_1552.
- 3-Dehydroshikimate → 3,4-Dihydroxybenzoate + H2O in the cytosol. Dehydroshikimate dehydratase (EC 4.2.1.118), encoded by lcl_NC_006958_1_prot_WP_011013639_1_410.
- 2-Dehydropantoate + H+ + NADPH → (R)-Pantoate + NADP+ in the cytosol. 2-dehydropantoate 2-reductase (EC 1.1.1.169), encoded by lcl_NC_006958_1_prot_WP_011014114_1_1056.
- NADH + H+ + FAD → FADH2 + NAD+ in the cytosol. FAD reductase (EC 1.5.1.37, 1.5.1.36, 1.5.1.45), encoded by lcl_NC_006958_1_prot_WP_011014383_1_1423.
- Folate + NADPH + H+ → 7,8-Dihydrofolate + NADP+ in the cytosol. Folate reductase (EC 1.5.1.3), encoded by lcl_NC_006958_1_prot_WP_011013924_1_819.
- Glyoxylate + H2O + NAD+ → NADH + 2 H+ + Oxalate in the cytosol. Glyoxylate oxidase, encoded by lcl_NC_006958_1_prot_WP_011013720_1_527 or lcl_NC_006958_1_prot_WP_011015295_1_2545 or lcl_NC_006958_1_prot_WP_011015386_1_2669.
- D-Glyceraldehyde + NAD+ + H2O → (R)-Glycerate + NADH + 2 H+ in the cytosol. D-Glyceraldehyde dehydrogenase (EC 1.2.1.3), encoded by lcl_NC_006958_1_prot_WP_011013720_1_527 or lcl_NC_006958_1_prot_WP_011015295_1_2545 or lcl_NC_006958_1_prot_WP_011015386_1_2669.
- GTP + H2O → 2-Amino-4-hydroxy-6-(erythro-1,2,3-trihydroxypropyl)dihydropteridine triphosphate + Formate + H+ in the cytosol. GTP cyclohydrolase I (EC 3.5.4.16), encoded by lcl_NC_006958_1_prot_WP_011015316_1_2570.
- 2-Amino-4-hydroxy-6-(erythro-1,2,3-trihydroxypropyl)dihydropteridine triphosphate + 3 H2O → Dihydroneopterin + 2 H+ + 3 Phosphate in the cytosol. Alkaline phosphatase  Dihydroneopterin (EC 3.1.3.1), encoded by lcl_NC_006958_1_prot_WP_011015136_1_2334.
- GTP + 3 H2O → 2 5 Diamino 6 hydroxy 4 5 phosphoribosylamino pyrimidine + 2 H+ + Diphosphate + Formate in the cytosol. GTP cyclohydrolase II, encoded by lcl_NC_006958_1_prot_WP_003856016_1_1550.
- 2 5 Diamino 6 hydroxy 4 5 phosphoribosylamino pyrimidine + H2O + H+ → Ammonium + 5-Amino-6-(5'-phosphoribosylamino)uracil in the cytosol. Diaminohydroxyphosphoribosylaminopyrimidine deaminase, encoded by lcl_NC_006958_1_prot_WP_011014471_1_1552.
- ATP + 4-Methyl-5-(2-hydroxyethyl)-thiazole → 4-Methyl-5-(2-phosphoethyl)-thiazole + ADP + H+ in the cytosol. Hydroxyethylthiazole kinase (EC 2.7.1.50), encoded by lcl_NC_006958_1_prot_WP_011014383_1_1423.
- NADH + O2 + H+ + 4-Hydroxyphenylacetate → H2O + 3-4-Dihydroxyphenylacetate + NAD+ in the cytosol. 4 hydroxyphenylacetate 3 monooxygenase nadh (EC 1.14.14.9), encoded by lcl_NC_006958_1_prot_WP_011014383_1_1423.
- ATP + 2 Amino 4 hydroxy 6 hydroxymethyl 7 8 dihydropteridine → AMP + H+ + 2 Amino 4 hydroxy 6 hydroxymethyl 7 8 dihydropteridine diphosphate in the cytosol. 2-amino-4-hydroxy-6-hydroxymethyldihydropteridine diphosphokinase, encoded by lcl_NC_006958_1_prot_WP_011015314_1_2567.
- L-Lactaldehyde + NAD+ + H2O → NADH + 2 H+ + L-Lactate in the cytosol. Lactaldehyde dehydrogenase (EC 1.2.1.22), encoded by lcl_NC_006958_1_prot_WP_011013720_1_527 or lcl_NC_006958_1_prot_WP_011015295_1_2545 or lcl_NC_006958_1_prot_WP_011015386_1_2669.
- Octanoyl-ACP (n-C8:0ACP) + H+ → Acyl carrier protein + Octanoate (protein bound) in the cytosol. Lipoyl(octanoyl) transferase, encoded by lcl_NC_006958_1_prot_WP_003856633_1_2099.
- 2 S-Adenosyl-L-methionine + NAD+ + Octanoate (protein bound) + H+ + [4Fe-4S] iron-sulfur cluster → 2 5'-Deoxyadenosine + 2 Fe2+ + [2Fe-2S] iron-sulfur cluster + 2 L-Methionine + NADH + Lipoate (protein bound) in the cytosol. Lipoate synthase, encoded by lcl_NC_006958_1_prot_WP_003856634_1_2100.
- Protoporphyrin + Fe2+ → 2 H+ + Protoheme in the cytosol. Ferrochelatase (EC 4.99.1.1), encoded by lcl_NC_006958_1_prot_WP_011014434_1_1496.
- IscU with bound [2Fe-2S] cluster + 2 Fe2+ + 2 IscS with bound sulfur + FADH2 → 2 IscS sulfur acceptor protein + IscU with two bound [2Fe-2S] clusters + 6 H+ + FAD in the cytosol. ISC [2Fe-2S] Synthesis II, encoded by lcl_NC_006958_1_prot_WP_011014094_1_1034 or lcl_NC_006958_1_prot_WP_011014220_1_1196.
- L-Cysteine + IscS sulfur acceptor protein → L-Alanine + IscS with bound sulfur in the cytosol. ISC Cysteine desulfuration, encoded by lcl_NC_006958_1_prot_WP_011014094_1_1034 or lcl_NC_006958_1_prot_WP_011014220_1_1196.
- [2Fe-1S] desulfurated iron-sulfur cluster + IscU scaffold protein + IscS with bound sulfur → IscU with bound [2Fe-2S] cluster + 4 H+ + IscS sulfur acceptor protein in the cytosol. ISC [2Fe-2S] regeneration, encoded by lcl_NC_006958_1_prot_WP_011014094_1_1034 or lcl_NC_006958_1_prot_WP_011014220_1_1196.
- IscU with bound [2Fe-2S] cluster + 4 H+ → [2Fe-2S] iron-sulfur cluster + IscU scaffold protein in the cytosol. ISC [2Fe-2S] Transfer, encoded by lcl_NC_006958_1_prot_WP_003856623_1_2089 or lcl_NC_006958_1_prot_WP_011014094_1_1034 or lcl_NC_006958_1_prot_WP_011014220_1_1196.
- IscU with two bound [2Fe-2S] clusters + 2 H+ + FADH2 → FAD + IscU with bound [4Fe-4S] cluster in the cytosol. ISC [4Fe-4S] Reduction, encoded by lcl_NC_006958_1_prot_WP_011014094_1_1034 or lcl_NC_006958_1_prot_WP_011014220_1_1196.
- 4 H+ + IscU with bound [4Fe-4S] cluster → [4Fe-4S] iron-sulfur cluster + IscU scaffold protein in the cytosol. ISC [4Fe-4S] Transfer, encoded by lcl_NC_006958_1_prot_WP_003856623_1_2089 or lcl_NC_006958_1_prot_WP_011014094_1_1034 or lcl_NC_006958_1_prot_WP_011014220_1_1196.
- Fe2+ + Sirohydrochlorin → 3 H+ + Siroheme in the cytosol. Sirohydrochlorin ferrochelatase (EC 4.99.1.4), encoded by lcl_NC_006958_1_prot_WP_011014811_1_1896.
- Sirohydrochlorin 2 + Fe2+ → 2 H+ + Siroheme in the cytosol. SHCHF2, encoded by lcl_NC_006958_1_prot_WP_011014811_1_1896.
- ATP + H2O + L-Methionine → S-Adenosyl-L-methionine + Diphosphate + Phosphate in the cytosol. Methionine adenosyltransferase (EC 2.5.1.6), encoded by lcl_NC_006958_1_prot_WP_003856000_1_1558.
- S-Adenosyl-L-methionine + L-Homocysteine → L-Methionine + S-Adenosyl-L-homocysteine + H+ in the cytosol. Homocysteine S-methyltransferase (EC 2.1.1.-, 2.1.1.10), encoded by lcl_NC_006958_1_prot_WP_011013645_1_418.
- 2 S-Adenosyl-L-methionine + Uroporphyrinogen III → Dihydrosirohydrochlorin + 2 S-Adenosyl-L-homocysteine + H+ in the cytosol. Uroporphyrinogen methyltransferase (EC 2.1.1.107), encoded by lcl_NC_006958_1_prot_WP_011014811_1_1896.
- Dihydrosirohydrochlorin + NAD+ → NADH + Sirohydrochlorin + H+ in the cytosol. Sirohydrochlorin dehydrogenase (NAD) (EC 1.3.1.76), encoded by lcl_NC_006958_1_prot_WP_011014811_1_1896.
- Dihydrosirohydrochlorin + NAD+ → Sirohydrochlorin 2 + NADH + 2 H+ in the cytosol. SHCHD3, encoded by lcl_NC_006958_1_prot_WP_011014811_1_1896.
- GTP + H+ + D-Mannose 1-phosphate → GDP-D-mannose + Diphosphate in the cytosol. Mannose 1 phosphate guanylyltransferase (EC 2.7.7.13), encoded by lcl_NC_006958_1_prot_WP_011013863_1_717.
- GDP + H+ + D-Mannose 1-phosphate → GDP-D-mannose + Phosphate in the cytosol. Mannose-1-phosphate guanylyltransferase (GDP) (EC 2.7.7.22), encoded by lcl_NC_006958_1_prot_WP_011013863_1_717.
- D-Mannose 6-phosphate ⇌ D-Fructose 6-phosphate in the cytosol. Mannose-6-phosphate isomerase (EC 5.3.1.8), encoded by lcl_NC_006958_1_prot_WP_011013865_1_723.
- ATP + NAD+ → H+ + ADP + NADP+ in the cytosol. NAD kinase (EC 2.7.1.23), encoded by lcl_NC_006958_1_prot_WP_011014345_1_1373.
- GDP + ATP ⇌ GTP + ADP in the cytosol. Nucleoside-diphosphate kinase (ATP:GDP) (EC 2.7.4.6), encoded by lcl_NC_006958_1_prot_WP_003859294_1_2253.
- ATP + UDP ⇌ UTP + ADP in the cytosol. Nucleoside-diphosphate kinase (ATP:UDP) (EC 2.7.4.6), encoded by lcl_NC_006958_1_prot_WP_003859294_1_2253.
- UTP + ATP + Ammonium → ADP + CTP + 2 H+ + Phosphate in the cytosol. CTP synthase  NH3 (EC 6.3.4.2), encoded by lcl_NC_006958_1_prot_WP_003856281_1_1377.
- ATP + UTP + L-Glutamine + H2O → L-Glutamate + CTP + 2 H+ + Phosphate + ADP in the cytosol. CTP synthase (glutamine) (EC 6.3.4.2), encoded by lcl_NC_006958_1_prot_WP_003856281_1_1377.
- H+ + UTP + D-Glucose 1-phosphate → Diphosphate + UDPglucose in the cytosol. UTP-glucose-1-phosphate uridylyltransferase (irreversible) (EC 2.7.7.9, 2.7.7.64), encoded by lcl_NC_006958_1_prot_WP_003858460_1_857.
- 2 NAD+ + H2O + UDPglucose → 2 NADH + UDP-D-glucuronate + 3 H+ in the cytosol. UDPglucose 6-dehydrogenase (EC 1.1.1.22), encoded by lcl_NC_006958_1_prot_WP_011013598_1_353 or lcl_NC_006958_1_prot_WP_162467876_1_2720.
- DTDP + ATP ⇌ DTTP + ADP in the cytosol. Nucleoside-diphosphate kinase (ATP:dTDP) (EC 2.7.4.6), encoded by lcl_NC_006958_1_prot_WP_003859294_1_2253.
- ATP + DGDP ⇌ DGTP + ADP in the cytosol. Nucleoside-diphosphate kinase (ATP:dGDP) (EC 2.7.4.6), encoded by lcl_NC_006958_1_prot_WP_003859294_1_2253.
- ATP + DUDP ⇌ ADP + DUTP in the cytosol. Nucleoside-diphosphate kinase (ATP:dUDP) (EC 2.7.4.6), encoded by lcl_NC_006958_1_prot_WP_003859294_1_2253.
- DCDP + ATP ⇌ DCTP + ADP in the cytosol. Nucleoside-diphosphate kinase (ATP:dCDP) (EC 2.7.4.6), encoded by lcl_NC_006958_1_prot_WP_003859294_1_2253.
- ATP + DADP ⇌ DATP + ADP in the cytosol. Nucleoside-diphosphate kinase (ATP:dADP) (EC 2.7.4.6), encoded by lcl_NC_006958_1_prot_WP_003859294_1_2253.
- H2O + Nicotinamide → Ammonium + Nicotinate in the cytosol. Nicotinamidase (EC 3.5.1.19), encoded by lcl_NC_006958_1_prot_WP_011015162_1_2366.
- ATP + Octanoate (n-C8:0) + H+ → AMP + Octanoate (protein bound) + Diphosphate in the cytosol. Octanoate non-lipoylated apo domain ligase, encoded by lcl_NC_006958_1_prot_WP_011014101_1_1041.
- H+ + Orotidine 5'-phosphate → CO2 + UMP in the cytosol. Orotidine-5'-phosphate decarboxylase (EC 4.1.1.23), encoded by lcl_NC_006958_1_prot_WP_011014477_1_1563.
- ATP + UMP ⇌ UDP + ADP in the cytosol. UMP kinase (EC 2.7.4.14, 2.7.4.22, 2.7.4.4), encoded by lcl_NC_006958_1_prot_WP_003863776_1_1387 or lcl_NC_006958_1_prot_WP_006284182_1_1921.
- NAD+ + Dihydrolipoamide → NADH + Lipoamide + H+ in the cytosol. Pyruvate dehydrogenase (dihydrolipoamide dehydrogenase) reversible (EC 1.8.1.4, 1.8.1.-), encoded by lcl_NC_006958_1_prot_WP_011013602_1_357 or lcl_NC_006958_1_prot_WP_011013815_1_665.
- D-Glycerate 2-phosphate ⇌ 3-Phospho-D-glycerate in the cytosol. Phosphoglycerate mutase (EC 5.4.2.11, 5.4.2.12, 5.4.2.1), encoded by lcl_NC_006958_1_prot_WP_003855496_1_392 or lcl_NC_006958_1_prot_WP_003859605_1_2123 or lcl_NC_006958_1_prot_WP_011013662_1_443.
- Glyceraldehyde 3-phosphate + L-Glutamine + Alpha-D-Ribose 5-phosphate → L-Glutamate + Pyridoxal 5'-phosphate + Phosphate + H+ + 3 H2O in the cytosol. Pyridoxal-5-phosphate synthase, encoded by lcl_NC_006958_1_prot_WP_003858119_1_764 or lcl_NC_006958_1_prot_WP_011013889_1_765.
- 2 5-Amino-4-oxopentanoate → Porphobilinogen + 2 H2O + H+ in the cytosol. Porphobilinogen synthase (EC 4.2.1.24), encoded by lcl_NC_006958_1_prot_WP_011013646_1_420.
- 4 Porphobilinogen + H2O → Hydroxymethylbilane + 4 Ammonium in the cytosol. Hydroxymethylbilane synthase (EC 2.5.1.61, 4.3.1.8), encoded by lcl_NC_006958_1_prot_WP_011013637_1_406.
- Hydroxymethylbilane → Uroporphyrinogen III + H2O in the cytosol. Uroporphyrinogen-III synthase (EC 4.2.1.75), encoded by lcl_NC_006958_1_prot_WP_011013645_1_418.
- 4 H+ + Uroporphyrinogen III → Coproporphyrinogen III + 4 CO2 in the cytosol. Uroporphyrinogen decarboxylase (uroporphyrinogen III) (EC 4.1.1.37), encoded by lcl_NC_006958_1_prot_WP_011265560_1_424.
- Protoporphyrinogen IX + 1.5 O2 → 3 H2O + Protoporphyrin in the cytosol. Protoporphyrinogen oxidase (aerobic) (EC 1.3.3.4), encoded by lcl_NC_006958_1_prot_WP_011014198_1_1165 or lcl_NC_006958_1_prot_WP_011265561_1_425.
- ATP + Pyridoxamine → Pyridoxamine 5'-phosphate + H+ + ADP in the cytosol. Pyridoxamine kinase (EC 2.7.1.35), encoded by lcl_NC_006958_1_prot_WP_011013969_1_886.
- Pyridoxal + ATP → H+ + ADP + Pyridoxal 5'-phosphate in the cytosol. Pyridoxal kinase (EC 2.7.1.35), encoded by lcl_NC_006958_1_prot_WP_011013969_1_886.
- ATP + Pyridoxine → Pyridoxine 5'-phosphate + H+ + ADP in the cytosol. Pyridoxine kinase (EC 2.7.1.35), encoded by lcl_NC_006958_1_prot_WP_011013969_1_886.
- Phosphoenolpyruvate + ADP + H+ → ATP + Pyruvate in the cytosol. Pyruvate kinase (EC 2.7.1.40), encoded by lcl_NC_006958_1_prot_WP_011014873_1_1981 or lcl_NC_006958_1_prot_WP_011015482_1_2779.
- Dihydroxyacetone phosphate + Iminoaspartate → Quinolinate + 2 H2O + Phosphate in the cytosol. Quinolinate synthase (EC 2.5.1.72), encoded by lcl_NC_006958_1_prot_WP_011014096_1_1036.
- Isochorismate + Succinic semialdehyde → Pyruvate + 2-Succinyl-6-hydroxy-2,4-cyclohexadiene-1-carboxylate in the cytosol. SHCHCS, encoded by lcl_NC_006958_1_prot_WP_011013670_1_455.
- H2O + NADP+ + Succinic semialdehyde → Succinate + 2 H+ + NADPH in the cytosol. Succinate-semialdehyde dehydrogenase (NADP) (EC 1.2.1.79, 1.2.1.16), encoded by lcl_NC_006958_1_prot_WP_011013348_1_51 or lcl_NC_006958_1_prot_WP_011013720_1_527 or lcl_NC_006958_1_prot_WP_011015326_1_2588.
- ATP + 1-deoxy-D-xylulose 5-phosphate + L-Cysteine + L-Tyrosine → 4-Methyl-5-(2-phosphoethyl)-thiazole + 4-Hydroxy-benzyl alcohol + AMP + L-Alanine + H2O + CO2 + H+ + Diphosphate in the cytosol. Thiazole phosphate synthesis, encoded by lcl_NC_006958_1_prot_WP_003857586_1_1936 or lcl_NC_006958_1_prot_WP_003857587_1_1937 or lcl_NC_006958_1_prot_WP_003861894_1_1935 or (lcl_NC_006958_1_prot_WP_003857948_1_2411 and lcl_NC_006958_1_prot_WP_011014241_1_1228).
- ITP + AMP ⇌ ADP + IDP in the cytosol. Adentylate kinase (ITP), encoded by lcl_NC_006958_1_prot_WP_003854403_1_537.
- ATP + IDP → ITP + ADP in the cytosol. Nucleoside diphosphate kinase  ATPIDP (EC 2.7.4.6), encoded by lcl_NC_006958_1_prot_WP_003859294_1_2253.
- ATP + H+ + FMN → FAD + Diphosphate in the cytosol. FMN adenylyltransferase (EC 2.7.7.2), encoded by lcl_NC_006958_1_prot_WP_011014798_1_1876.
- Riboflavin + ATP → H+ + ADP + FMN in the cytosol. Riboflavin kinase (EC 2.7.1.26), encoded by lcl_NC_006958_1_prot_WP_011014410_1_1465 or lcl_NC_006958_1_prot_WP_011014798_1_1876.
- 4-(1-D-Ribitylamino)-5-aminouracil + 3,4-dihydroxy-2-butanone 4-phosphate → 2 H2O + 6,7-Dimethyl-8-(1-D-ribityl)lumazine + Phosphate in the cytosol. Riboflavin synthase (EC 2.5.1.78, 2.5.1.9), encoded by lcl_NC_006958_1_prot_WP_003856018_1_1549 and lcl_NC_006958_1_prot_WP_011014470_1_1551.
- 2 6,7-Dimethyl-8-(1-D-ribityl)lumazine → Riboflavin + 4-(1-D-Ribitylamino)-5-aminouracil in the cytosol. Riboflavin synthase (EC 2.5.1.9), encoded by lcl_NC_006958_1_prot_WP_003856018_1_1549 and lcl_NC_006958_1_prot_WP_011014470_1_1551.